GCD1 (SGD:S000005786)
GO-CAM causal activity model. Organism: Saccharomyces cerevisiae S288C.

Annotated activities:
- GCD1 acts in negative regulation of cellular response to amino acid starvation [mutant phenotype: PMID 6351059]
- GCD1 acts in cytoplasmic translational initiation [direct assay, genetic interaction, mutant phenotype: PMID 2038327, PMID 3516411, PMID 3915540, PMID 8506384]
- GCD1 acts in translation reinitiation [mutant phenotype: PMID 1986242]
- GCD1 has translation initiation factor activity [mutant phenotype: PMID 11707417, PMID 2038327]
- GCD1 has translation initiation factor activity; input SUI2 [physical interaction: PMID 2038327]
- GCD1 has translation initiation factor activity; input GCD2 [physical interaction: PMID 2038327]
- GCD1 has translation initiation factor activity; input GCN3 [physical interaction: PMID 2038327]
Other statements:
- GCD1 (contributes to guanyl-nucleotide exchange factor activity (input GCD6)) [physical interaction: PMID 9472020]
- GCD1 (contributes to guanyl-nucleotide exchange factor activity) [direct assay: PMID 8506384]
- GCD1 (contributes to guanyl-nucleotide exchange factor activity) [direct assay: PMID 9472020]
- GCD1 (located in cytosol) [high throughput direct assay: PMID 26928762]
- GCD1 (part of eukaryotic translation initiation factor 2B complex) [direct assay: PMID 8506384]
- GCD1 (part of guanyl-nucleotide exchange factor complex) [direct assay: PMID 8506384]
- GCD1 (part of guanyl-nucleotide exchange factor complex) [direct assay: PMID 9472020]
- GCD1 (part of guanyl-nucleotide exchange factor complex) [physical interaction: PMID 9472020]